Shared Behavioral and Neurocircuitry Disruptions in Drug Addiction, Obesity and Binge Eating Disorder: Focus on Group I mGluRs in the Mesolimbic Dopamine Pathway
Shared Behavioral and Neurocircuitry Disruptions in Drug Addiction, Obesity and Binge Eating Disorder: Focus on Group I mGluRs in the Mesolimbic Dopamine Pathway. Samantha E. Yohn, et al. ACS Chem Neurosci. ;10(5):2125-2143. PMC7898461, Figure 2:

Administration of group I allosteric modulators is hypothesized to attenuate deficits in inward current, protein kinase-dependent responses and dopamine (DA) release within the ventral tegmental area (VTA); restore deficits in synaptic plasticity (i.e., longterm depression [LTD] and potentiation [LTP]) from cortical regions; restore augmentations in dendritic spine density on medium spiny neurons (MSNs), MSN excitability, and synaptic plasticity between the nucleus accumbens (NAc) and the ventral pallidum (VP).
